Organism: Homo sapiens

Ligands in cell-cell communication lists:
- CNTN4 (Contactin-4): listed by Cellinker (via LIANA), LIANA consensus, NicheNet v2
- EFNB1 (Ephrin-B1): listed by Cellinker (via LIANA), NicheNet v2
- L1CAM (Neural cell adhesion molecule L1): listed by Cellinker (via LIANA), NicheNet v2

Receptor: LVRN
Protein name: Aminopeptidase Q